Ortholog: Herpesviridae portal protein
KEGG ortholog K26020
Symbol: UL6

## Pathways
  Virion - Herpesvirus (map03266)

## Functional classification
  KEGG Orthology (KO) > Brite Hierarchies > Viral protein families > Viral proteins
  Viral proteins > dsDNA viruses > Human herpes simplex virus 1/2

## References
  Newcomb WW et al. The UL6 gene product forms the portal for entry of DNA into the herpes simplex virus capsid. J Virol 75:10923-32 (2001) PMID:11602732
